FOXA2
Type: protein
Organism: Homo sapiens
Identifier: Q9Y261
Protein name: Hepatocyte nuclear factor 3-beta

Curated causal relations that act on it:
1. CTNNB1 (Catenin beta-1) increases the expression of FOXA2 by transcriptional regulation (indirect).
  Evidence (PMID 22945641; Homo sapiens): Our study indicates that beta-catenin regulates foxa2 expression, and this interaction is possibly essential to control cell cycle progression during endometrial hyperplasia formation
2. AKT (protein family: AKT1, AKT2, AKT3) down-regulates the activity of FOXA2 by phosphorylation at Thr156 (KTYRRSYtHAKPPYS).
  Evidence (PMID 14500912; Homo sapiens): Foxa-2 physically interacts with Akt, a key mediator of the phosphatidylinositol 3-kinase pathway and is phosphorylated at a single conserved site (T156) that is absent in Foxa-1 and Foxa-3 proteins. This Akt phosphorylation site in Foxa-2 is highly conserved from mammals to insects. Mutant Foxa-2T156A is resistant to Akt-mediated phosphorylation, nuclear exclusion, and transcriptional inactivation of Foxa-2-regulated gene expression.
3. AKT (protein family: AKT1, AKT2, AKT3) down-regulates FOXA2 by phosphorylation.
  Evidence (PMID 14500912; Homo sapiens): Foxa-2 physically interacts with Akt, a key mediator of the phosphatidylinositol 3-kinase pathway and is phosphorylated at a single conserved site (T156) that is absent in Foxa-1 and Foxa-3 proteins. This Akt phosphorylation site in Foxa-2 is highly conserved from mammals to insects. Mutant Foxa-2T156A is resistant to Akt-mediated phosphorylation, nuclear exclusion, and transcriptional inactivation of Foxa-2-regulated gene expression.
4. CHUK (Inhibitor of nuclear factor kappa-B kinase subunit alpha) down-regulates FOXA2 by phosphorylation at Ser111 (PHLSPSLsPLGGQAA), Ser107 (AGMGPHLsPSLSPLG).
  Evidence (PMID 22196886; Homo sapiens): Here, we show that ikk_, an important downstream kinase of tnf_, interacts with and phosphorylates foxa2 at s107/s111, thereby suppressing foxa2 transactivation activity and leading to decreased numb expression
5. NANOG (Homeobox protein NANOG) represses the expression of FOXA2 by transcriptional regulation (indirect).
  Evidence (PMID 22795133; Homo sapiens, mesenchymal stem cell): Knockdown of Oct4 or Nanog induced an increase in the expression of Pax6, Gata4, Gata6, Sox17, and FoxA2 in E, H, and p21KD MSCs ( Figure 3F and Figure S2D)
6. POU5F1 (POU domain, class 5, transcription factor 1) represses the expression of FOXA2 by transcriptional regulation (indirect).
  Evidence (PMID 22795133; Homo sapiens, mesenchymal stem cell): Knockdown of Oct4 or Nanog induced an increase in the expression of Pax6, Gata4, Gata6, Sox17, and FoxA2 in E, H, and p21KD MSCs ( Figure 3F and Figure S2D)